Operon: ydbD
Organism: Escherichia coli K-12 MG1655
Source: RegulonDB 14.5
Location: 1475144-1477450, forward strand
Promoter sequences: the transcription start is the capital letter

Genes in order:
1. ydbD (b1407): DUF2773 domain-containing protein YdbD

Transcription units:
- ydbD, from promoter ydbDp (sigma38), start -78 from ydbD, sequence ggagaatatggctgctgaaaaattgcatctttctgaggaagtgttgtctacgttggatggTatttcgcgagaataacgaat; repressed by NsrR. Weak evidence.
